A KEGG ortholog group

Pathways:
Quorum sensing (map02024)

The ortholog described above: large repetitive protein
KEGG ortholog K20276
Symbol: bapA

Genes in model organisms:
Pseudomonas aeruginosa PAO1: PA1874

References:
Latasa C et al. BapA, a large secreted protein required for biofilm formation and host colonization of Salmonella enterica serovar Enteritidis. Mol Microbiol 58:1322-39 (2005) doi:10.1111/j.1365-2958.2005.04907.x
